Pathway: menaquinone biosynthesis
Organism: Escherichia coli (strain SE11)

Class: Quinol/quinone metabolism

Member: o-succinylbenzoate synthase, gene menC (ECSE_2521), UniProt B6I7K5, EC 4.2.1.113
  (1R,6R)-6-hydroxy-2-succinyl-cyclohexa-2,4-diene-1-carboxylate = 2-succinylbenzoate + H2O [RHEA:10196]
  Cofactors: a divalent metal cation
  Evidence for the pathway: by sequence model
Member: 2-succinyl-5-enolpyruvyl-6-hydroxy-3-cyclohexene-1-carboxylate synthase, gene menD (ECSE_2524), UniProt B6I7K8, EC 2.2.1.9
  isochorismate + 2-oxoglutarate + H(+) = 5-enolpyruvoyl-6-hydroxy-2-succinyl-cyclohex-3-ene-1-carboxylate + CO2 [RHEA:25593]
  Cofactors: Mg(2+), Mn(2+), thiamine diphosphate
  Evidence for the pathway: by sequence model
Member: 2-succinyl-6-hydroxy-2,4-cyclohexadiene-1-carboxylate synthase, gene menH (ECSE_2523), UniProt B6I7K7, EC 4.2.99.20
  5-enolpyruvoyl-6-hydroxy-2-succinyl-cyclohex-3-ene-1-carboxylate = (1R,6R)-6-hydroxy-2-succinyl-cyclohexa-2,4-diene-1-carboxylate + pyruvate [RHEA:25597]
  Function: Catalyzes a proton abstraction reaction that results in 2,5-elimination of pyruvate from 2-succinyl-5-enolpyruvyl-6-hydroxy-3-cyclohexene-1-carboxylate (SEPHCHC) and the formation of 2-succinyl-6-hydroxy-2,4-cyclohexadiene-1-carboxylate (SHCHC).
  Evidence for the pathway: by sequence model

Sub-pathway: menaquinol from 1,4-dihydroxy-2-naphthoate
Step 2 of 2: Ubiquinone/menaquinone biosynthesis C-methyltransferase UbiE, gene ubiE (ECSE_4121), UniProt B6I4H5, EC 2.1.1.163, 2.1.1.201
  a 2-demethylmenaquinol + S-adenosyl-L-methionine = a menaquinol + S-adenosyl-L-homocysteine + H(+) [RHEA:42640]
  a 2-methoxy-6-(all-trans-polyprenyl)benzene-1,4-diol + S-adenosyl-L-methionine = a 5-methoxy-2-methyl-3-(all-trans-polyprenyl)benzene-1,4-diol + S-adenosyl-L-homocysteine + H(+) [RHEA:28286]
  Function: Methyltransferase required for the conversion of demethylmenaquinol (DMKH2) to menaquinol (MKH2) and the conversion of 2-polyprenyl-6-methoxy-1,4-benzoquinol (DDMQH2) to 2-polyprenyl-3-methyl-6-methoxy-1,4-benzoquinol (DMQH2).
  Evidence for the pathway: by sequence model
